mesityl oxide
Homo sapiens, Comparative Toxicogenomics Database, MeSH C008374

Interactions in context:
- mesityl oxide binds to and results in increased activity of NR1I2 protein (PMID 33049310)
- mesityl oxide binds to and results in decreased activity of PPARG protein (PMID 33049310)
